# LCK
Organism: Homo sapiens
Identifier: P06239
Protein name: Tyrosine-protein kinase Lck

Regulation collected from pathway and interaction resources:
- CSK (Tyrosine-protein kinase CSK) inhibits (majority of sources) or activates LCK [Cui2007, HPRD, HPRD-phos, Kinexus, NCI-PID, PhosphoPoint, PhosphoSite, REACH, RLIMS-P, SIGNOR, Sparser, TCRcuration, Wang, iPTMnet, phosphoELM; PMID 12485116, 15144186, 16497976, 18691976, 19901323, 15592455, 15743820, 89123626, 8945479, 10692391, 10799545, 14610046, 17897955, 17947241, 2141684, 10462741, 11181701, 11489946, 14967142, 1639064, 16537894, 20346773, 20813252, 21917715, 22426112, 22507872, 22566970, 24227778, 24463463, 24764511, 24816556, 25595912, 25979654, 27045023, 27460989, 27547268, 28448599, 28522807, 31641081, 33684096, 8183556, 8193535, 8631775, 12414720, 15259016, 15489916, 23109003]
- LCK (Tyrosine-protein kinase Lck) activates LCK [BioGRID, ELM, HINT, HPRD, HPRD-phos, IntAct, Kinexus, Lit-BM-17, NetPath, PhosphoSite, SIGNOR, dbPTM, iPTMnet, phosphoELM; PMID 20372794, 7512222, 16245368, 16461343, 16970394, 17118402, 24463463, 7532720, 9533446, 9685372, 15144186, 18578522, 8258691, 8405050, 8945479, 8879209, 12485116, 15592455, 15659558, 15743820, 16111633, 17192257, 3265417, 89123626, 10318843, 10748115, 14583609, 14610044, 14766232, 7499846, 2250907, 8139546]
- PTPRC (Receptor-type tyrosine-protein phosphatase C) activates (majority of sources) or inhibits LCK [BioGRID, Cui2007, DEPOD, HINT, HPRD, HPRD-phos, IntAct, KEGG, Kinexus, NCI-PID, REACH, Reactome, SIGNOR, SPIKE, Wang; PMID 15085197, 8473339, 8576115, 2141630, 2530588, 8433999, 8441403, 10369126, 14625311, 24463463, 7507203, 10330160, 11369760, 12589038, 8663450, 9973453, 19167335, 15743820, 10360179, 11259588, 11827988, 17719247, 19290918, 20346773, 2141684, 21543337, 2548204, 17145710]
- CD4 (T-cell surface glycoprotein CD4) activates LCK [BioGRID, Cui2007, HINT, HPRD, IntAct, KEGG, Lit-BM-17, NetPath, REACH, SPIKE, TCRcuration, Wang; PMID 11854499, 12007789, 14500983, 16888650, 17005671, 17653867, 8246987, 8104794, 15047060, 12601806, 21176845, 16189514, 3262426, 15489916, 23109003]
- PTPN6 (Tyrosine-protein phosphatase non-receptor type 6) activates or inhibits LCK [BioGRID, DEPOD, HINT, HPRD, HPRD-phos, IntAct, NCI-PID, SIGNOR, SPIKE, TCRcuration, Wang; PMID 11294838, 8114715, 10617656, 10488096, 10574931, 12468540, 7512963, 8692915, 19167335, 8790380, 16189514, 15489916, 23109003, 23331499]
- SYK (Tyrosine-protein kinase SYK) inhibits LCK [DOMINO, HINT, HPRD, HPRD-phos, IntAct, Lit-BM-17, PhosphoPoint, PhosphoSite, REACH, RLIMS-P, SIGNOR, SPIKE, Sparser, Wang, iPTMnet, phosphoELM; PMID 15536084, 7539035, 8621719, 8798676, 16497976, 19664994, 8798764, 15659558, 25990959, 7518561, 8845015, 16189514]
- CBL (E3 ubiquitin-protein ligase CBL) inhibits LCK [BioGRID, DOMINO, HINT, HPRD, IntAct, NetPath, SIGNOR, SPIKE, TCRcuration, Wang; PMID 11904433, 7721825, 16107303, 34831026, 8621719, 8626543, 8900205, 11741956, 9178909, 18535581, 23109003]
- SLA (Src-like-adapter) inhibits LCK [NCI-PID, Wang; PMID 10779329, 11074000, 16537894, 1696179, 18193084, 18799748, 2415973, 7477410, 7730365, 9425276, 9742401]
- ZAP70 (Tyrosine-protein kinase ZAP-70) acts on LCK [BioGRID, Cui2007, DOMINO, HINT, HPRD, InnateDB, IntAct, Lit-BM-17, NetPath, REACH, SIGNOR, SPIKE; PMID 10318843, 10556826, 16461343, 17998387, 15144186, 7961936, 8798643, 9685404, 28735895, 16189514]
- FCGR3A (Low affinity immunoglobulin gamma Fc region receptor III-A) activates LCK [HPRD, HPRD-phos, PhosphoSite, SPIKE, Wang, iPTMnet, phosphoELM; PMID 15144186, 18578522, 8258691, 8405050, 8945479, 15592455, 15659558, 89123626, 16189514]
- PAG1 (Phosphoprotein associated with glycosphingolipid-enriched microdomains 1) inhibits LCK [HINT, HPRD, Sparser, Wang; PMID 10790433, 18070987, 14610046, 20813252, 22566970, 24764511, 27045023, 27460989, 27910998]
- MAPK1 (Mitogen-activated protein kinase 1) activates LCK [DOMINO, HINT, HPRD, HPRD-phos, InnateDB, Kinexus, NetPath, PhosphoNetworks, PhosphoPoint, PhosphoSite, SIGNOR, SPIKE, iPTMnet, phosphoELM; PMID 8626561, 15967991, 8506364, 8618896, 8226850, 7499846]
- SRC (Proto-oncogene tyrosine-protein kinase Src) acts on LCK [NetworKIN, REACH, Sparser, Wang; PMID 17570479, 11181701, 20515836, 23686495, 26421924, 32571924]
- PTPN22 (Tyrosine-protein phosphatase non-receptor type 22) inhibits LCK [DEPOD, HINT, HPRD, IntAct, Kinexus, REACH, Reactome, SIGNOR; PMID 16461343, 21719704, 19167335, 16111633, 23873737]
- SH2D2A (SH2 domain-containing protein 2A) acts on LCK [HINT, HPRD, IntAct, NetPath, REACH, SPIKE, Wang; PMID 10553045, 15827961, 16839418, 30190583, 17145710]
- ITK (Tyrosine-protein kinase ITK/TSK) acts on LCK [HPRD, PhosphoPoint, REACH, Wang; PMID 15144186, 9312162, 28644030, 30190583]
- LAT (Linker for activation of T-cells family member 1) acts on LCK [HPRD, REACH, Wang; PMID 12186560, 12359715, 22507872, 27014263]
- MAPK3 (Mitogen-activated protein kinase 3) activates LCK [HPRD, HPRD-phos, Kinexus, PhosphoNetworks, PhosphoPoint, PhosphoSite, SIGNOR, iPTMnet, phosphoELM; PMID 8506364, 8618896, 8226850, 7597029]
- S1PR1 (Sphingosine 1-phosphate receptor 1) activates LCK [NCI-PID, Wang; PMID 11230698, 11709084, 11726541, 17349748]
- IL2RB (Interleukin-2 receptor subunit beta) inhibits LCK [HPRD, NetPath, SIGNOR, SPIKE, Wang; PMID 10214954, 2047859, 16189514]
- LYN (Tyrosine-protein kinase Lyn) acts on LCK [HINT, REACH; PMID 18070987, 32707033, 22238634]
- PRKCQ (Protein kinase C theta type) acts on LCK [HINT, HPRD, PhosphoPoint, SIGNOR; PMID 10383400, 21964608, 10652356]
- AXL (Tyrosine-protein kinase receptor UFO) acts on LCK [HPRD, InnateDB, MPPI, PhosphoPoint, PhosphoSite, SPIKE; PMID 9178760, 16189514]
- CBLB (E3 ubiquitin-protein ligase CBL-B) inhibits LCK [CA1, Cui2007, KEGG, Wang; PMID 11904433, 8083187]
- FYN (Tyrosine-protein kinase Fyn) activates LCK [KEGG, NetworKIN, REACH; PMID 17570479, 22043010]
- JAK3 (Tyrosine-protein kinase JAK3) inhibits LCK [HPRD, PhosphoPoint, SPIKE, Wang; PMID 11278738, 16189514]
- KIT (Mast/stem cell growth factor receptor Kit) acts on LCK [BioGRID, HPRD, Lit-BM-17, PhosphoPoint, SPIKE, Wang; PMID 9788619, 24728074]
- PRKACA (cAMP-dependent protein kinase catalytic subunit alpha) acts on LCK [HPRD, HPRD-phos, Kinexus, PhosphoPoint, PhosphoSite, SIGNOR, iPTMnet, phosphoELM; PMID 8506364, 8226850]
- PRKCA (Protein kinase C alpha type) acts on LCK [HPRD, HPRD-phos, Kinexus, PhosphoPoint, PhosphoSite, SIGNOR, iPTMnet, phosphoELM; PMID 8506364, 8226850]
- PTK2 (Focal adhesion kinase 1) acts on LCK [HPRD, NetPath, PhosphoPoint, REACH, SPIKE; PMID 9257837, 24227778]
- PTK2B (Protein-tyrosine kinase 2-beta) activates LCK [HPRD, NCI-PID, NetPath, SPIKE, Wang; PMID 9091579, 9257837]
- CD28 (T-cell-specific surface glycoprotein CD28) inhibits LCK [HPRD, Wang; PMID 10430626]
- DUSP22 (Dual specificity protein phosphatase 22) inhibits LCK [SIGNOR; PMID 27557500]
- G3BP1 (Ras GTPase-activating protein-binding protein 1) acts on LCK [REACH, SPIKE; PMID 15743820]
- GNAI2 (Guanine nucleotide-binding protein G(i) subunit alpha-2) activates LCK [NCI-PID, Wang; PMID 11160627]
- MAPK9 (Mitogen-activated protein kinase 9) acts on LCK [HPRD, NetworKIN, PhosphoSite, phosphoELM; PMID 17570479]
- MATK (Megakaryocyte-associated tyrosine-protein kinase) acts on LCK [iPTMnet; PMID 7511815]
- NR3C1 (Glucocorticoid receptor) activates LCK [HPRD, SIGNOR, SPIKE; PMID 16888650]
- PRKCD (Protein kinase C delta type) acts on LCK [HPRD, PhosphoPoint; PMID 11381116]
- PRKCE (Protein kinase C epsilon type) acts on LCK [Sparser, iPTMnet; PMID 12967635]
- PTCRA (Pre T-cell antigen receptor alpha) activates LCK [SIGNOR; PMID 20626350]
- PTPN13 (Tyrosine-protein phosphatase non-receptor type 13) activates LCK [NCI-PID, Wang; PMID 11983165]
- PTPRA (Receptor-type tyrosine-protein phosphatase alpha) activates LCK [CA1, Cui2007, Wang; PMID 9535845]
- PTPRF (Receptor-type tyrosine-protein phosphatase F) activates LCK [HPRD, SIGNOR; PMID 12496362]
- PTPRH (Receptor-type tyrosine-protein phosphatase H) inhibits LCK [DEPOD, HPRD, NetPath, SPIKE, Wang; PMID 12837766]
- STOML2 (Stomatin-like protein 2, mitochondrial) activates LCK [SIGNOR; PMID 18641330]
- Signalling regulators without a cited paper, each inhibits LCK: CBLC, CD80, GNAI1, GNAI3, GNAO1, GNAZ, GNB1, GNG2, IL2RG, RGS1, SOCS1, SOCS3 [Wang]
- Signalling regulators without a cited paper, each activates LCK: CD247+CD3D+CD3E+CD3G+CD4 [KEGG-MEDICUS]; CD86, CRIPTO, CXCL12, CXCR4, EFNB1, EPHB1, EPHB2, GPC1, IL12A, IL12B, IL12RB1, IL12RB2, IL7R, JAK2, PDCD1, PDGFB, PDGFD, PDGFRB, RHOA, TYK2 [Wang]; CREBBP [Cui2007, Wang]; SLK, SYNM [KEGG]
- Signalling regulators without a cited paper, each acts on LCK: MAPK10, MAPK15, MAPK4, MAPK6, MAPK7, MAPK8, NLK [HPRD, PhosphoSite, phosphoELM]
- ETS1 (Protein C-ets-1) induces transcription of LCK [HOCOMOCO, PAZAR, RegNetwork, TRED, TRRUST, DoRothEA confidence A; PMID 7970721]
- ETS2 (Protein C-ets-2) induces transcription of LCK [TRRUST, DoRothEA confidence D; PMID 7970721]
- MYB (Transcriptional activator Myb) induces transcription of LCK [ExTRI, GEREDB, RegNetwork, TRED, TRRUST, DoRothEA confidence A; PMID 7970721]
- Transcription factors without a cited paper, each induces transcription of LCK: TCF3 [HOCOMOCO, KEGG, KEGG-MEDICUS, DoRothEA confidence C]
- Small molecules without a cited paper, each acts on LCK: 10113978, 123631, 25141092, 3062316, 3081361, 5291 [CancerDrugsDB]
- Phosphorylation at Ser42 by MAPK3 [HPRD, KEA, PhosphoSite, phosphoELM; PMID 8226850, 8506364]; MAPK1 [HPRD, KEA, PhosphoSite, phosphoELM; PMID 8226850, 8506364]; PRKCA [HPRD, KEA, PhosphoSite, SIGNOR, phosphoELM; PMID 8506364, 8226850]; PRKACA [HPRD, KEA, PhosphoSite, SIGNOR, phosphoELM; PMID 8506364, 8226850]
- Phosphorylation at Ser59 by MAPK3 [HPRD, KEA, PhosphoNetworks, PhosphoSite, SIGNOR, phosphoELM; PMID 8506364, 8618896]; MAPK1 [HPRD, KEA, PhosphoNetworks, PhosphoSite, SIGNOR, phosphoELM; PMID 8506364, 8618896]; MAPK9 [HPRD, KEA, PhosphoSite, phosphoELM; PMID 17570479]; MAPK6 [HPRD, PhosphoSite, phosphoELM]; MAPK4 [HPRD, PhosphoSite, phosphoELM]; MAPK7 [HPRD, PhosphoSite, phosphoELM]; MAPK15 [HPRD, PhosphoSite, phosphoELM]; MAPK8 [HPRD, PhosphoSite, phosphoELM]; MAPK10 [HPRD, PhosphoSite, phosphoELM]; NLK [HPRD, PhosphoSite, phosphoELM]
- Phosphorylation at Tyr192 by SYK [HPRD, KEA, PhosphoSite, REACH, RLIMS-P, SIGNOR, Sparser, phosphoELM; PMID 16497976, 19664994, 8798764, 15659558, 25990959, 7518561, 8845015]
- Dephosphorylation at Tyr394 by PTPRC [HPRD, SIGNOR; PMID 10330160, 11369760, 12589038, 9973453, 11259588]; PTPN6 [HPRD, SIGNOR; PMID 11294838]; PTPN22 [DEPOD, SIGNOR; PMID 16461343]
- Phosphorylation at Tyr394 by LCK [HPRD, KEA, PhosphoSite, RLIMS-P, SIGNOR, Sparser, phosphoELM; PMID 15144186, 18578522, 8258691, 8405050, 8945479, 15592455, 15659558, 16111633, 17192257, 3265417, 89123626, 1697929, 19201869, 19398758, 19426503, 21152094, 2250907, 24405902, 24463463, 25535246, 26539553, 27091106, 27547268, 27835610, 28250239, 7486706, 7538674, 7962172, 8414515, 8631775, 8977110, 9658584]; FCGR3A [HPRD, KEA, PhosphoSite, phosphoELM; PMID 15144186, 18578522, 8258691, 8405050, 8945479, 15592455, 15659558, 89123626]; PTPRC [NCI-PID, REACH, SIGNOR; PMID 11259588, 20346773, 2141684, 2548204]; PTPN22 [KEA, REACH, Reactome, SIGNOR; PMID 16111633, 16461343, 23873737]; PTPN6 [NCI-PID, SIGNOR; PMID 11294838, 8790380]; PKN2 [PhosphoSite]; AXL [PhosphoSite]
- Dephosphorylation at Tyr505 by PTPRC [HPRD; PMID 10330160, 11369760, 12589038, 8663450, 9973453]
- Phosphorylation at Tyr505 by CSK [HPRD, KEA, PhosphoSite, REACH, RLIMS-P, SIGNOR, Sparser, phosphoELM; PMID 12485116, 15144186, 16497976, 18691976, 19901323, 15592455, 15743820, 89123626, 8945479, 10462741, 11181701, 14610046, 1639064, 20346773, 20813252, 22426112, 22507872, 22566970, 24227778, 24463463, 24764511, 24816556, 25595912, 25979654, 27045023, 27460989, 27547268, 28448599, 28522807, 31641081, 33684096, 8183556, 8193535]; LCK [HPRD, KEA, PhosphoSite, RLIMS-P, phosphoELM; PMID 12485116, 15144186, 15592455, 15743820, 17192257, 3265417, 89123626, 8945479, 24463463, 7872793, 9658584]; PTPRC [KEA, NCI-PID, Reactome, SIGNOR; PMID 15743820, 10360179, 11259588, 11827988, 17719247, 19290918, 20346773, 2141684, 21543337, 2548204]
- Binding partners, no direction known: CDC42 [HPRD, SPIKE; PMID 16293614, 17145710]; HSP90AA1 [DIP, HINT, HPRD, SPIKE; PMID 8043579, 16888650]; HSP90AB1 [IntAct, Lit-BM-17; PMID 22939624]; IKBKG [InnateDB, Lit-BM-17; PMID 20098747]; MED25 [DOMINO, SPIKE; PMID 19290556]; UBC [HINT, Lit-BM-17; PMID 18539162, 19850743]

Intercellular roles and location: adhesion, cell adhesion, cell surface ligand, intracellular, plasma membrane, receptor, transmembrane
SIGNOR pathways: Mitochondrial dynamics in T cell exhaustion; P38 Signaling; T cell activation
NetPath pathways: B cell receptor (BCR); Epidermal growth factor receptor (EGFR); Interleukin-2 (IL-2); Interleukin-3 (IL-3); Interleukin-4 (IL-4); Leptin; Notch; T Cell Receptor (TCR); Thymic stromal lymphopoietin (TSLP)
SignaLink pathways: Receptor tyrosine kinase; T-cell receptor